Folate transporter 1 (gene SLC19A1, UniProt P41440, HMDBP02483, locus 21q22.3); also called FOLT, IFC-1, Intestinal folate carrier 1, Placental folate transporter, RFC, Reduced folate carrier protein, Solute carrier family 19 member 1

Organism: Homo sapiens
Type: enzyme
Location: Membrane; Multi-pass membrane protein
General function: Involved in folic acid binding
Specific function: Transporter for the intake of folate. Uptake of folate in human placental choriocarcinoma cells occurs by a novel mechanism called potocytosis which functionally couples three components, namely the folate receptor, the folate transporter, and a V-type H(+)-pump.
Domains: Folate_carrier (PF01770)

Pathways
Vitamin digestion and absorption (map04977)

Associated metabolites
Folic acid

Gene Ontology
Biological process: folic acid metabolic process
Cellular component: integral to plasma membrane
Component: membrane; cell part
Function: active transmembrane transporter activity; transmembrane transporter activity; secondary active transmembrane transporter activity; folic acid binding; reduced folate carrier activity; binding; transporter activity; carboxylic acid binding; amino acid binding
Molecular function: methotrexate transporter activity; folic acid transporter activity; reduced folate carrier activity; folic acid binding
Process: establishment of localization; transport

References
PMID 14702039, PMID 18669648, PMID 19413330, PMID 10830953, PMID 7826387, PMID 7615551, PMID 7641195, PMID 7852378, PMID 9041240, PMID 10347183